Pathway figure: Therapeutics identified as strongly inhibited upstream regulators in Ingenuity Pathway Analysis
Paper: Inflammation drives pathogenesis of early intestinal failure-associated liver disease. Scott C. Fligor, et al. Sci Rep. 2024;14(NA). PMC10879484, F8
Automatic matches of the figure's words to Homo sapiens gene names (unchecked): SERPINE1, NR1H4, STAT2, CAV1, TP53, CREBBP, FOS, JUN, MED1, IRF9

Caption: Potential therapeutics identified as strongly inhibited upstream regulators in Ingenuity Pathway Analysis. Methylprednisolone succinate is predicted to directly counteract multiple upregulated inflammatory regulators including NF-kB, STAT2, IRF9, and JUN via NR3C1 (a). Simvastatin is predicted to indirectly inhibit multiple inflammatory regulators including NF-kB, STAT1, STAT3, Smad, and JUN (b). Darker color demonstrates greater magnitude of pathway activation or inhibition
